alstrom syndrome protein 1
KEGG ortholog K16741
Symbol: ALMS1

Diseases
- Alstrom syndrome (H00417)

Functional classification
- KEGG Orthology (KO) > Brite Hierarchies > Protein families: genetic information processing > Chromosome and associated proteins
- KEGG Orthology (KO) > Brite Hierarchies > Protein families: signaling and cellular processes > Cilium and associated proteins
- Chromosome and associated proteins > Eukaryotic type > Centrosome formation proteins > Other centrosome associated proteins
- Cilium and associated proteins > Primary cilia and associated proteins > Other primary cilia associated proteins

Genes in model organisms
- Homo sapiens (human): ALMS1
- Mus musculus (house mouse): Alms1
- Rattus norvegicus (rat): Alms1

References
- Knorz VJ et al. Centriolar association of ALMS1 and likely centrosomal functions of the ALMS motif-containing proteins C10orf90 and KIAA1731. Mol Biol Cell 21:3617-29 (2010) doi:10.1091/mbc.E10-03-0246
